Human Diseases in ICD-11 Classification (part 3 of 7)
KEGG BRITE hierarchy br08403

[05 Endocrine, nutritional or metabolic diseases]
      H02699 Folate-responsive megaloblastic anemia
      H02832 Thiamine metabolism dysfunction syndrome
    5C64 Disorders of mineral absorption or transport
      H02736 Neurodegeneration and seizures due to copper transport defect
      H00210 Wilson disease
      H00209 Menkes syndrome
      H03053 Huppke-Brendel syndrome
      H02938 L-ferritin deficiency
      H00833 Neurodegeneration with brain iron accumulation
      H02207 Kufor-Rakeb syndrome
      H02208 Pantothenate kinase-associated neurodegeneration
      H02209 HARP syndrome
      H02970 Neurodevelopmental disorder with epilepsy and hemochromatosis
      H00211 Hemochromatosis
      H00212 Acrodermatitis enteropathica
      H02550 Birk-Landau-Perez syndrome
      H00213 Hypophosphatasia
      H01113 Acid phosphatase deficiency
      H02138 Hereditary hypophophatemic rickets with hypercalciuria
      H00240 Gitelman syndrome
      H01210 Hypomagnesemia
      H00245 Calcium sensing receptor (CASR) related disease
      H01371 Hypercalcemia infantile
      H03106 Autosomal dominant hypocalcemia
      H03111 Leukoencephalopathy with ataxia
      H01938 Hypermanganesemia with dystonia
      H03105 Hyposulfatemia with skeletal dysplasia
    5C6Y Other specified disorders of metabolite absorption or transport
    5C6Z Disorders of metabolite absorption or transport, unspecified
  Disorders of fluid, electrolyte or acid-base balance
    5C70 Volume depletion
    5C71 Hyperosmolality or hypernatraemia
    5C72 Hypo-osmolality or hyponatraemia
    5C73 Acidosis
    5C74 Alkalosis
    5C75 Mixed disorder of acid-base balance
    5C76 Hyperkalaemia
    5C77 Hypokalaemia
      H02790 Hypokalemic tubulopathy and deafness
    5C78 Fluid overload
    5C7Y Other specified disorders of fluid, electrolyte or acid-base balance
    5C7Z Disorders of fluid, electrolyte or acid-base balance, unspecified
  Disorders of lipoprotein metabolism or certain specified lipidaemias
    5C80 Hyperlipoproteinaemia
      H01101 Combined lipase deficiency
      H01635 Hyperlipidemia
      H00155 Familial hypercholesterolemia
      H01383 Hyperlipoproteinemia type IIa
      H01918 Familial autosomal recessive hypercholesterolemia
      H00154 Hyperlipoproteinemia, type I
      H00157 Hyperlipoproteinemia, type V
      H01637 Hypertriglyceridemia
      H01784 Primary hyperchylomicronemia
      H02731 Transient infantile hypertriglyceridemia
      H00153 Familial combined hyperlipidemia
      H00156 Hyperlipoproteinemia, type III
      H01199 Hyperalphalipoproteinemia
      H02329 Hepatic lipase deficiency
    5C81 Hypolipoproteinaemia
      H00159 Tangier disease
      H00930 Hypoalphalipoproteinemia
      H00160 Abetalipoproteinemia
      H00927 Chylomicron retention disease
      H01270 Familial hypobetalipoproteinemia
      H00158 Lecithin:cholesterol acyltransferase deficiency
    5C8Y Other specified disorders of lipoprotein metabolism or lipidaemias
    5C8Z Unspecified disorders of lipoprotein metabolism or lipidaemias
  5C90 Metabolic or transporter liver disease
  Other metabolic disorders
    5D00 Amyloidosis
      H01185 Cerebral amyloid angiopathy
      H01217 Primary localized cutaneous amyloidosis
      H02499 AL amyloidosis
      H00845 Familial amyloidosis
      H02484 X-linked reticulate pigmentary disorder with systemic manifestations
      H02322 Amyloidosis, Finnish type
    5D01 Tumour lysis syndrome
    5D0Y Other specified metabolic disorders
      H00248 Analbuminemia
  5D2Z Metabolic disorders, unspecified
Postprocedural endocrine or metabolic disorders
  5D40 Postprocedural hypothyroidism
  5D41 Postprocedural hypoinsulinaemia
  5D42 Postprocedural hypoparathyroidism
  5D43 Postprocedural hypopituitarism
  5D44 Postprocedural ovarian failure
  5D45 Postprocedural testicular hypofunction
  5D46 Postprocedural adrenocortical hypofunction

[06 Mental, behavioural or neurodevelopmental disorders]
Neurodevelopmental disorders
  6A00 Disorders of intellectual development
    H00480 X-linked intellectual developmental disorder
    H00658 X-linked syndromic intellectual developmental disorder
    H00768 Autosomal recessive intellectual developmental disorder
    H00773 Autosomal dominant intellectual developmental disorder
    H01306 FRA12A mental retardation
    H01911 Syndromic autosomal recessive mental retardation
    H02778 Global developmental delay with or without impaired intellectual development
    H02784 Global developmental delay with speech and behavioral abnormalities
  6A01 Developmental speech or language disorders
    H00902 Speech-language disorder 1
    H02897 Familial persistent stuttering
  6A02 Autism spectrum disorder
    H02111 Autism
    H01882 Asperger syndrome
    H02371 Intellectual developmental disorder with autism and speech delay
    H02507 Pilarowski-Bjornsson syndrome
  6A03 Developmental learning disorder
  6A04 Developmental motor coordination disorder
  6A05 Attention deficit hyperactivity disorder
    H01895 Attention deficit hyperactivity disorder (ADHD)
  6A06 Stereotyped movement disorder
  6A0Y Other specified neurodevelopmental disorders
    H02387 Snijders Blok-Fisher syndrome
    H02490 Gabriele-de Vries syndrome
    H02521 Diets-Jongmans syndrome
    H02571 Neurodevelopmental disorder with hypotonia and variable intellectual and behavioral abnormalities
    H02692 Usmani-Riazuddin syndrome
    H02705 Neurodevelopmental disorder with glutamatergic synapse dysfunction
    H02865 Neurodevelopmental disorder with or without hyperkinetic movements and seizures
    H02990 Neurodevelopmental disorder with central and peripheral motor dysfunction
    H03022 Obesity, hyperphagia, and developmental delay
  6A0Z Neurodevelopmental disorders, unspecified
Schizophrenia or other primary psychotic disorders
  6A20 Schizophrenia
    H01649 Schizophrenia
  6A21 Schizoaffective disorder
  6A22 Schizotypal disorder
  6A23 Acute and transient psychotic disorder
  6A24 Delusional disorder
  6A25 Symptomatic manifestations of primary psychotic disorders
  6A2Y Other specified primary psychotic disorder
  6A2Z Schizophrenia or other primary psychotic disorders, unspecified
Catatonia
  6A40 Catatonia associated with another mental disorder
  6A41 Catatonia induced by substances or medications
  6A4Z Catatonia, unspecified
Mood disorders
  Bipolar or related disorders
    6A60 Bipolar type I disorder
      H01653 Bipolar disorder
    6A61 Bipolar type II disorder
      H01653 Bipolar disorder
    6A62 Cyclothymic disorder
    6A6Y Other specified bipolar or related disorders
    6A6Z Bipolar or related disorders, unspecified
  Depressive disorders
    6A70 Single episode depressive disorder
      H01646 Major depressive disorder
    6A71 Recurrent depressive disorder
      H01646 Major depressive disorder
    6A72 Dysthymic disorder
    6A73 Mixed depressive and anxiety disorder
    6A7Y Other specified depressive disorders
    6A7Z Depressive disorders, unspecified
  6A80 Symptomatic and course presentations for mood episodes in mood disorders
  6A8Y Other specified mood disorders
  6A8Z Mood disorders, unspecified
Anxiety or fear-related disorders
  6B00 Generalised anxiety disorder
    H01662 Generalized anxiety disorder
  6B01 Panic disorder
    H01664 Panic disorder
  6B02 Agoraphobia
  6B03 Specific phobia
  6B04 Social anxiety disorder
    H01670 Social anxiety disorder
  6B05 Separation anxiety disorder
  6B06 Selective mutism
  6B0Y Other specified anxiety or fear-related disorders
  6B0Z Anxiety or fear-related disorders, unspecified
Obsessive-compulsive or related disorders
  6B20 Obsessive-compulsive disorder
    H01450 Obsessive-compulsive disorder
  6B21 Body dysmorphic disorder
    H01447 Body dysmorphic disorder
  6B22 Olfactory reference disorder
  6B23 Hypochondriasis
  6B24 Hoarding disorder
    H01448 Hoarding disorder
  6B25 Body-focused repetitive behaviour disorders
    H00864 Trichotillomania
    H01449 Excoriation disorder
  6B2Y Other specified obsessive-compulsive or related disorders
  6B2Z Obsessive-compulsive or related disorders, unspecified
    H01453 Obsessive-Compulsive and Related Disorder
Disorders specifically associated with stress
  6B40 Post traumatic stress disorder
  6B41 Complex post traumatic stress disorder
  6B42 Prolonged grief disorder
  6B43 Adjustment disorder
  6B44 Reactive attachment disorder
  6B45 Disinhibited social engagement disorder
  6B4Y Other specified disorders specifically associated with stress
  6B4Z Disorders specifically associated with stress, unspecified
Dissociative disorders
  6B60 Dissociative neurological symptom disorder
  6B61 Dissociative amnesia
  6B62 Trance disorder
  6B63 Possession trance disorder
  6B64 Dissociative identity disorder
  6B65 Partial dissociative identity disorder
  6B66 Depersonalization-derealization disorder
  6B6Y Other specified dissociative disorders
  6B6Z Dissociative disorders, unspecified
Feeding or eating disorders
  6B80 Anorexia Nervosa
  6B81 Bulimia Nervosa
  6B82 Binge eating disorder
  6B83 Avoidant-restrictive food intake disorder
  6B84 Pica
  6B85 Rumination-regurgitation disorder
  6B8Y Other specified feeding or eating disorders
    H01703 Eating Disorders
  6B8Z Feeding or eating disorders, unspecified
Elimination disorders
  6C00 Enuresis
  6C01 Encopresis
  6C0Z Elimination disorders, unspecified
Disorders of bodily distress or bodily experience
  6C20 Bodily distress disorder
  6C21 Body integrity dysphoria
  6C2Y Other specified disorders of bodily distress or bodily experience
  6C2Z Disorders of bodily distress or bodily experience, unspecified
Disorders due to substance use or addictive behaviours
  Disorders due to substance use
    6C40 Disorders due to use of alcohol
      H01611 Alcohol dependence
      H01071 Acute alcohol sensitivity
    6C41 Disorders due to use of cannabis
    6C42 Disorders due to use of synthetic cannabinoids
    6C43 Disorders due to use of opioids
    6C44 Disorders due to use of sedatives, hypnotics or anxiolytics
    6C45 Disorders due to use of cocaine
    6C46 Disorders due to use of stimulants including amphetamines, methamphetamine or methcathinone
    6C47 Disorders due to use of synthetic cathinones
    6C48 Disorders due to use of caffeine
    6C49 Disorders due to use of hallucinogens
    6C4A Disorders due to use of nicotine
    6C4B Disorders due to use of volatile inhalants
    6C4C Disorders due to use of methylene-dioxymethamphetamine [MDMA] or related drugs, including methylene-dioxyamphetamine [MDA]
    6C4D Disorders due to use of dissociative drugs including ketamine or phencyclidine (PCP)
    6C4E Disorders due to use of other specified psychoactive substances, including medications
    6C4F Disorders due to use of multiple specified psychoactive substances, including medications
    6C4G Disorders due to use of unknown or unspecified psychoactive substances
    6C4H Disorders due to use of non-psychoactive substances
    6C4Y Other specified disorders due to substance use
    6C4Z Disorders due to substance use, unspecified
  Disorders due to addictive behaviours
    6C50 Gambling disorder
    6C51 Gaming disorder
    6C5Y Other specified disorders due to addictive behaviours
    6C5Z Disorders due to addictive behaviours, unspecified
Impulse control disorders
  6C70 Pyromania
  6C71 Kleptomania
  6C72 Compulsive sexual behaviour disorder
  6C73 Intermittent explosive disorder
  6C7Y Other specified impulse control disorders
  6C7Z Impulse control disorders, unspecified
Disruptive behaviour or dissocial disorders
  6C90 Oppositional defiant disorder
  6C91 Conduct-dissocial disorder
  6C9Y Other specified disruptive behaviour or dissocial disorders
  6C9Z Disruptive behaviour or dissocial disorders, unspecified
Personality disorders and related traits
  6D10 Personality disorder
  6D11 Prominent personality traits or patterns
Paraphilic disorders
  6D30 Exhibitionistic disorder
  6D31 Voyeuristic disorder
  6D32 Pedophilic disorder
  6D33 Coercive sexual sadism disorder
  6D34 Frotteuristic disorder
  6D35 Other paraphilic disorder involving non-consenting individuals
  6D36 Paraphilic disorder involving solitary behaviour or consenting individuals
  6D3Z Paraphilic disorders, unspecified
Factitious disorders
  6D50 Factitious disorder imposed on self
  6D51 Factitious disorder imposed on another
  6D5Z Factitious disorders, unspecified
Neurocognitive disorders
  6D70 Delirium
  6D71 Mild neurocognitive disorder
  6D72 Amnestic disorder
  Dementia
    6D80 Dementia due to Alzheimer disease
    6D81 Dementia due to cerebrovascular disease
    6D82 Dementia due to Lewy body disease
    6D83 Frontotemporal dementia
    6D84 Dementia due to psychoactive substances including medications
    6D85 Dementia due to diseases classified elsewhere
    6D86 Behavioural or psychological disturbances in dementia
    6D8Y Dementia, other specified cause
    6D8Z Dementia, unknown or unspecified cause
  6E0Y Other specified neurocognitive disorders
  6E0Z Neurocognitive disorders, unspecified
Mental or behavioural disorders associated with pregnancy, childbirth or the puerperium
  6E20 Mental or behavioural disorders associated with pregnancy, childbirth or the puerperium, without psychotic symptoms
  6E21 Mental or behavioural disorders associated with pregnancy, childbirth or the puerperium, with psychotic symptoms
  6E2Z Mental or behavioural disorders associated with pregnancy, childbirth or the puerperium, unspecified
6E40 Psychological or behavioural factors affecting disorders or diseases classified elsewhere
Secondary mental or behavioural syndromes associated with disorders or diseases classified elsewhere
  6E60 Secondary neurodevelopmental syndrome
  6E61 Secondary psychotic syndrome
  6E62 Secondary mood syndrome
  6E63 Secondary anxiety syndrome
  6E64 Secondary obsessive-compulsive or related syndrome
  6E65 Secondary dissociative syndrome
  6E66 Secondary impulse control syndrome
  6E67 Secondary neurocognitive syndrome
  6E68 Secondary personality change
  6E69 Secondary catatonia syndrome
  6E6Y Other specified secondary mental or behavioural syndrome
  6E6Z Secondary mental or behavioural syndrome, unspecified
6E8Y Other specified mental, behavioural or neurodevelopmental disorders
6E8Z Mental, behavioural or neurodevelopmental disorders, unspecified

[07 Sleep-wake disorders]
Insomnia disorders
  7A00 Chronic insomnia
    H01609 Insomnia
  7A01 Short-term insomnia
    H01609 Insomnia
  7A0Z Insomnia disorders, unspecified
Hypersomnolence disorders
  7A20 Narcolepsy
    H01293 Narcolepsy
  7A21 Idiopathic hypersomnia
  7A22 Kleine-Levin syndrome
  7A23 Hypersomnia due to a medical condition
  7A24 Hypersomnia due to a medication or substance
  7A25 Hypersomnia associated with a mental disorder
  7A26 Insufficient sleep syndrome
  7A2Y Other specified hypersomnolence disorders
  7A2Z Hypersomnolence disorders, unspecified
Sleep-related breathing disorders
  7A40 Central sleep apnoeas
  7A41 Obstructive sleep apnoea
  7A42 Sleep-related hypoventilation or hypoxemia disorders
    H01727 Primary alveolar hypoventilation syndrome
    H01729 Premature ventricular complexes
    H01715 Obesity hypoventilation syndrome
    H00916 Congenital central hypoventilation syndrome
  7A4Y Other specified sleep-related breathing disorders
  7A4Z Sleep-related breathing disorders, unspecified
Circadian rhythm sleep-wake disorders
  7A60 Delayed sleep-wake phase disorder
    H00689 Delayed sleep phase disorder
  7A61 Advanced sleep-wake phase disorder
    H00688 Familial advanced sleep phase syndrome
  7A62 Irregular sleep-wake rhythm disorder
  7A63 Non-24 hour sleep-wake rhythm disorder
  7A64 Circadian rhythm sleep-wake disorder, shift work type
  7A65 Circadian rhythm sleep-wake disorder, jet lag type
  7A6Z Circadian rhythm sleep-wake disorders, unspecified
    H02849 Familial natural short sleep
Sleep-related movement disorders
  7A80 Restless legs syndrome
    H01597 Restless legs syndrome
  7A81 Periodic limb movement disorder
  7A82 Sleep-related leg cramps
  7A83 Sleep-related bruxism
  7A84 Sleep-related rhythmic movement disorder
  7A85 Benign sleep myoclonus of infancy
  7A86 Propriospinal myoclonus at sleep onset
  7A87 Sleep-related movement disorder due to a medical condition
  7A88 Sleep-related movement disorder due to a medication or substance
  7A8Y Other specified sleep-related movement disorders
  7A8Z Sleep-related movement disorders, unspecified
Parasomnia disorders
  7B00 Disorders of arousal from non-REM sleep
  7B01 Parasomnias related to REM sleep
  7B02 Other parasomnias
  7B0Y Other specified parasomnia disorders
  7B0Z Parasomnia disorders, unspecified
7B2Y Other specified sleep-wake disorders
7B2Z Sleep-wake disorders, unspecified

[08 Diseases of the nervous system]
Movement disorders
  8A00 Parkinsonism
    H01600 Parkinsonian syndrome
    H00057 Parkinson disease
    H00077 Progressive supranuclear palsy
    H00879 Perry syndrome
    H01574 Familial idiopathic basal ganglia calcification
    H02975 X-linked female-restricted neurodegenerative disorder with parkinsonism and cognitive impairment
    H02963 X-linked parkinsonism with spasticity
    H02973 Parkinsonism with polyneuropathy
  8A01 Choreiform disorders
    H00860 Benign hereditary chorea
    H00059 Huntington disease
    H01243 Huntington disease-like syndrome
    H00060 Dentatorubropallidoluysian atrophy (DRPLA)
    H00655 McLeod syndrome
    H00832 Core neuroacanthocytosis syndromes
    H01779 Neuroferritinopathy
    H02367 Chorea, childhood-onset, with psychomotor retardation
    H02809 Early-onset neurodegeneration with choreoathetoid movements and microcytic anemia
  8A02 Dystonic disorders
    H00831 Primary dystonia
    H01255 Juvenile-onset dystonia
    H01608 Cervical dystonia
    H02706 Early-onset dystonia and/or spastic paraplegia
    H02557 Dopa-responsive dystonia
    H00989 Mohr-Tranebjaerg syndrome
    H02676 Infantile-onset parkinsonism-dystonia
    H02962 Intellectual developmental disorder with language impairment and early-onset dopa-responsive dystonia-parkinsonism
  8A03 Ataxic disorders
    H01616 Spinocerebellar degeneration
    H00067 Friedreich ataxia
    H00749 Episodic ataxias
    H00063 Spinocerebellar ataxia (SCA)
    H01478 Machado-Joseph disease
    H01891 Autosomal recessive spinocerebellar ataxias
    H02573 Autosomal recessive spinocerebellar ataxias with axonal neuropathy
    H00848 Ataxia with ocular apraxia
    H01036 Posterior column ataxia with retinitis pigmentosa
    H01038 Cerebellar ataxia cayman type
    H01170 Autosomal recessive spastic ataxia of Charlevoix-Saguenay
    H01204 Cerebellar ataxia, mental retardation (MR), and dysequilibrium syndrome (CAMRQ)
    H01432 Choreoacanthocytosis
    H02101 Autosomal dominant sensory ataxia
    H02140 Boucher-Neuhauser syndrome
    H02144 Gordon Holmes syndrome
    H02273 Nonprogressive cerebellar ataxia with mental retardation
    H02552 Ataxia, intention tremor, and hypotonia syndrome
  8A04 Disorders associated with tremor
    H01577 Essential tremor
  8A05 Tic disorders
    H00862 Tourette syndrome
  8A06 Myoclonic disorders
    H02789 Familial myoclonus
    H02819 Neonatal intractable myoclonus
  8A07 Certain specified movement disorder
    H01287 Congenital mirror movements
    H01528 Neuroleptic malignant syndrome
  8A0Y Other specified movement disorders
    H01570 Autosomal dominant striatal degeneration
    H02820 Progressive encephalopathy with amyotrophy and optic atrophy
    H03104 Congenital nonprogressive movement disorder with ataxia and eye movement abnormalities
  8A0Z Movement disorders, unspecified
Disorders with neurocognitive impairment as a major feature
  8A20 Alzheimer disease
    H00056 Alzheimer disease
  8A21 Progressive focal atrophies
  8A22 Lewy body disease
    H00066 Lewy body dementia (LBD)
  8A23 Frontotemporal lobar degeneration
    H00078 Frontotemporal lobar degeneration
  8A2Y Other specified disorders with neurocognitive impairment as a major feature
    H00290 Aicardi-Goutieres syndrome
    H02980 Cognitive impairment with or without cerebellar ataxia
  8A2Z Disorders with neurocognitive impairment as a major feature, unspecified
Multiple sclerosis or other white matter disorders
  8A40 Multiple sclerosis
    H01490 Multiple sclerosis
  8A41 Isolated demyelinating syndromes of the central nervous system
  8A42 Acute disseminated encephalomyelitis
  8A43 Neuromyelitis optica
    H01491 Neuromyelitis optica
  8A44 Leukodystrophies
    H02598 Progressive leukoencephalopathy
    H00176 Adrenoleukodystrophy
    H00065 Alexander disease
    H00438 Nasu-Hakola disease
    H00679 Hypomyelinating leukodystrophy
    H00869 Leukoencephalopathy with vanishing white matter
    H00875 Megaloencephalic leukoencephalopathy with subcortical cysts
    H01230 Adult-onset autosomal dominant leukodystrophy
    H01807 Hereditary diffuse leukoencephalopathy with spheroids
    H02200 Leukoencephalopathy, progressive, with ovarian failure
    H02377 Leukodystrophy and acquired microcephaly with or without dystonia
    H02788 Childhood-onset remitting leukodystrophy
    H02960 Autosomal dominant adult-onset leukodystrophy without amyloid angiopathy
    H00135 Krabbe disease
  8A45 Secondary white matter disorders
    H01724 HTLV1-associated myelopathy
    H01696 Subacute sclerosing panencephalitis
    H00370 Progressive multifocal leukoencephalopathy
  8A46 Central demyelination of corpus callosum
  8A4Y Other specified multiple sclerosis or other white matter disorders
    H02457 Developmental delay, leukoencephalopathy, and neurologic decompensation
  8A4Z Multiple sclerosis or other white matter disorders, unspecified
Epilepsy or seizures
  8A60 Epilepsy due to structural or metabolic conditions or diseases
    H02770 Early-onset seizures with neurodegeneration and brain calcifications
    H01826 Mesial temporal lobe epilepsy with hippocampal sclerosis
  8A61 Genetic or presumed genetic syndromes primarily expressed as epilepsy
    H00577 Symptomatic generalized epilepsies
    H00808 Idiopathic generalized epilepsies
    H02889 X-linked epilepsy-2 with or without impaired intellectual development and dysmorphic features
    H01247 Pyridoxine-dependent epilepsy
    H01819 Early myoclonic encephalopathy
    H02250 Early-onset vitamin B6-dependent epilepsy
    H02696 Early-onset epilepsy
    H00806 Benign familial neonatal seizure
    H03048 Familial infantile convulsions with paroxysmal choreoathetosis
    H01818 Dravet syndrome
    H01815 Malignant migrating partial seizures in infancy
    H01775 PCDH19-related epilepsy syndrome
    H02212 Familial infantile myoclonic epilepsy
    H02215 Childhood absence epilepsy
    H01823 Myoclonic-astatic epilepsy
    H01822 Epilepsy with myoclonic absence
    H01258 Generalized epilepsy and paroxysmal dyskinesia
    H02361 Myoclonic-atonic epilepsy
    H02564 Generalized epilepsy with febrile seizures plus
    H02939 Rolandic epilepsy with paroxysmal exercise-induced dystonia and writer's cramp
    H02217 Juvenile myoclonic epilepsy
    H02216 Juvenile absence epilepsy
    H02213 Familial adult myoclonic epilepsy
    H00809 Familial epilepsy temporal lobe (ETL)
    H00810 Progressive myoclonic epilepsy
    H01212 Familial encephalopathy with neuroserpin inclusion bodies
    H01994 Myoclonic epilepsy of Lafora
    H01995 Unverricht-Lundborg disease
    H00807 Nocturnal frontal lobe epilepsy
    H00836 GLUT1 deficiency syndrome
    H02214 Familial focal epilepsy with variable foci
  8A62 Epileptic encephalopathies
    H01460 West syndrome
    H01813 Lennox-Gastaut syndrome
    H01514 Landau-Kleffner syndrome
    H00606 Early infantile epileptic encephalopathy
    H01808 Hemiconvulsion-hemiplegia-epilepsy syndrome
    H01812 Rasmussen encephalitis
    H01827 Rolandic epilepsy, mental retardation, and speech dyspraxia
    H01829 Acute encephalitis with refractory repetitive partial seizures
    H02150 Infantile or early childhood epileptic encephalopathy
    H02360 Epileptic encephalopathy, childhood-onset
    H02472 Early-onset progressive encephalopathy
  8A63 Seizure due to acute causes
    H00783 Febrile seizures
  8A64 Single seizure due to remote causes
  8A65 Single unprovoked seizure
  8A66 Status epilepticus
  8A67 Acute repetitive seizures
  8A68 Types of seizures
  8A6Y Other specified epilepsy or seizures
  8A6Z Epilepsy or seizures, unspecified
Headache disorders
  8A80 Migraine
    H00775 Hemiplegic migraine
    H02362 Benign familial infantile seizure
  8A81 Tension-type headache
  8A82 Trigeminal autonomic cephalalgias
    H01588 Cluster headache
  8A83 Other primary headache disorder
  8A84 Secondary headache
  8A85 Painful cranial neuropathies or other facial pains
  8A8Y Other specified headache disorders
  8A8Z Headache disorders, unspecified
Cerebrovascular diseases
  Intracranial haemorrhage
    8B00 Intracerebral haemorrhage
    8B01 Subarachnoid haemorrhage
    8B02 Nontraumatic subdural haemorrhage
    8B03 Nontraumatic epidural haemorrhage
    8B0Z Intracranial haemorrhage, unspecified
  Cerebral ischaemia
    8B10 Transient ischaemic attack
    8B11 Cerebral ischaemic stroke
    8B1Y Other specified cerebral ischaemia
    8B1Z Cerebral ischaemia, unspecified
  8B20 Stroke not known if ischaemic or haemorrhagic
  8B21 Cerebrovascular disease with no acute cerebral symptom
  8B22 Certain specified cerebrovascular diseases
    H01184 Familial dementia
    H02845 Arteriovenous malformations of the brain
    H00534 Cerebral cavernous malformation
    H01396 Moyamoya disease
    H00536 Cerebral autosomal dominant arteriopathy with subcortical infarcts and leucoencephalopathy
    H01757 Cerebral autosomal recessive arteriopathy with subcortical infarcts and leukoencephalopathy
    H00877 Brain small vessel disease
    H02718 Autosomal dominant pontine microangiopathy and leukoencephalopathy
    H03113 Leukoencephalopathy without lacunae, adult-onset
  8B23 Cerebrovascular abnormalities
  8B24 Hypoxic-ischaemic encephalopathy
  8B25 Late effects of cerebrovascular disease
  8B26 Vascular syndromes of brain in cerebrovascular diseases
    H01120 Proliferative vasculopathy and hydranencephaly-hydrocephaly syndrome
  8B2Z Cerebrovascular diseases, unspecified
Spinal cord disorders excluding trauma
  8B40 Cauda equina syndrome
  8B41 Myelitis
    H01863 Atopic myelitis
  8B42 Myelopathy
  8B43 Non-compressive vascular myelopathies
  8B44 Degenerative myelopathic disorders
    H00266 Hereditary spastic paraplegia
    H01351 Spastic ataxia
    H03020 NESCAV syndrome
    H02114 Spastic paraplegia, optic atrophy, and neuropathy
    H02293 Spastic paraplegia-psychomotor retardation-seizures syndrome
    H02178 MASA syndrome
    H01172 Infantile-onset ascending hereditary spastic paralysis
    H02777 Spastic paraplegia, intellectual disability, nystagmus, and obesity
  8B4Y Other specified spinal cord disorders excluding trauma
  8B4Z Spinal cord disorders excluding trauma, unspecified
Motor neuron diseases or related disorders
  8B60 Motor neuron disease
    H00058 Amyotrophic lateral sclerosis (ALS)
    H00970 Juvenile primary lateral sclerosis
    H02342 Frontotemporal dementia and amyotrophic lateral sclerosis
    H00841 Infantile progressive bulbar palsy
  8B61 Spinal muscular atrophy
    H00455 Spinal muscular atrophy
    H00062 Spinal and bulbar muscular atrophy (SBMA)
    H00524 Scapuloperoneal spinal muscular atrophy
    H00856 Distal hereditary motor neuropathies
    H02238 Spinal muscular atrophy with congenital bone fractures
  8B62 Post polio progressive muscular atrophy
  8B6Y Other specified motor neuron diseases or related disorders
  8B6Z Motor neuron diseases or related disorders, unspecified
Disorders of nerve root, plexus or peripheral nerves
  Disorders of cranial nerves
    8B80 Disorders of olfactory nerve
    8B81 Disorders of vestibulocochlear nerve
    8B82 Disorders of trigeminal nerve
    8B83 Disorders of spinal accessory nerve
    8B84 Disorders of hypoglossal nerve
    8B85 Disorders of multiple cranial nerves
    8B86 Disorders of vagus nerve
    8B87 Disorders of glossopharyngeal nerve
    8B88 Disorders of facial nerve
    8B8Y Other specified disorders of cranial nerves
      H02594 Congenital facial palsy with ptosis and velopharyngeal dysfunction
    8B8Z Disorders of cranial nerves, unspecified
  Nerve root or plexus disorders
    8B90 Nerve root or plexus compressions
    8B91 Brachial plexus disorders
    8B92 Lumbosacral plexus disorders
    8B93 Radiculopathy
    8B94 Diabetic radiculoplexoneuropathy
    8B95 Secondary brachial plexus lesion due to certain specified disorders
    8B9Y Other specified nerve root or plexus disorders
    8B9Z Nerve root or plexus disorders, unspecified
  Polyneuropathy
    8C00 Idiopathic progressive neuropathy
    8C01 Inflammatory polyneuropathy
      H01436 Guillain-Barre syndrome
      H01689 Fisher syndrome
      H01842 Bickerstaff brainstem encephalitis
      H01527 Chronic inflammatory demyelinating polyradiculoneuropathy
      H03000 Infection-induced acute-onset axonal neuropathy
      H03047 Polyendocrine-polyneuropathy syndrome
    8C03 Other secondary polyneuropathy
      H01459 Diabetic neuropathy
      H02559 Microvascular complications of diabetes
    8C0Y Other specified polyneuropathy
    8C0Z Polyneuropathy, unspecified
  Mononeuropathy
    8C10 Mononeuropathies of upper limb
      H00798 Familial carpal tunnel syndrome
    8C11 Mononeuropathies of lower limb
    8C12 Certain specified mononeuropathies
    8C1Y Mononeuropathy of other specified site
    8C1Z Mononeuropathy of unspecified site
  Hereditary neuropathy
    8C20 Hereditary motor and sensory neuropathy
      H00264 Charcot-Marie-Tooth disease
      H02357 Congenital hypomyelinating neuropathy
      H01131 Hereditary neuralgic amyotrophy
      H01155 Roussy-Levy syndrome
      H01296 Hereditary neuropathy with liability to pressure palsies
      H02344 Cowchock syndrome
      H02345 Autosomal recessive peripheral neuropathy
      H02359 Dejerine-Sottas disease
      H02649 Autosomal dominant slowed nerve conduction velocity
      H02817 Peripheral neuropathy, myopathy, hoarseness, and hearing loss
      H03064 Familial visceral neuropathy
    8C21 Hereditary sensory or autonomic neuropathy
      H00265 Hereditary sensory and autonomic neuropathy
      H02580 Hereditary sensory neuropathy with spastic paraplegia
      H01987 Familial dysautonomia
      H01836 Congenital pain insensitivity with anhidrosis
      H00774 Congenital insensitivity to pain
      H00935 Cold-induced sweating syndrome
    8C2Y Other specified hereditary neuropathy
      H01259 Giant axonal neuropathy
    8C2Z Hereditary neuropathy, unspecified
  8C4Y Other specified disorders of nerve root, plexus or peripheral nerves
    H02908 Mitchell syndrome
  8C4Z Disorders of nerve root, plexus or peripheral nerves, unspecified
Diseases of neuromuscular junction or muscle
  Myasthenia gravis or certain specified neuromuscular junction disorders
    8C60 Myasthenia gravis
      H01594 Myasthenia gravis
    8C61 Congenital myasthenic syndromes
      H00770 Congenital myasthenic syndrome
    8C62 Lambert-Eaton syndrome
      H01596 Lambert-Eaton myasthenic syndrome
    8C6Y Other specified neuromuscular junction disorders
    8C6Z Neuromuscular junction disorders, unspecified
  Primary disorders of muscles
    8C70 Muscular dystrophy
      H00562 Dystrophinopathies
      H01964 Becker muscular dystrophy
      H01963 Duchenne muscular dystrophy
      H00563 Emery-Dreifuss muscular dystrophy
      H00591 Facioscapulohumeral muscular dystrophy
      H00565 Sarcoglycanopathies
      H00593 Limb-girdle muscular dystrophy
      H00567 Limb-girdle muscular dystrophy 1C
      H00592 Calpainopathy
      H01959 Muscular dystrophy-dystroglycanopathy type C
      H01962 Congenital muscular dystrophy type 1D
      H01974 Limb-girdle muscular dystrophy 2B
      H00656 Scapuloperoneal myopathy
      H00120 Muscular dystrophy-dystroglycanopathy type A
      H00590 Congenital muscular dystrophies (CMD/MDC)
      H01284 Marinesco-Sjogren syndrome
      H01340 Bethlem myopathy
      H01341 Collagen VI myopathy
      H01778 Ullrich disease
      H01957 Fukuyama congenital muscular dystrophy
      H01958 Merosin-deficient congenital muscular dystrophy
      H01960 Muscular dystrophy-dystroglycanopathy type B
      H01961 Congenital muscular dystrophy type 1C
      H02307 Muscular dystrophy-dystroglycanopathy
      H00697 X-linked myopathy with postural muscle atrophy
      H02721 Scapulohumeroperoneal myopathy
    8C71 Myotonic disorders
      H00568 Myotonic dystrophy
      H01777 Schwartz-Jampel syndrome
      H00705 Myotonia congenita
      H00744 Potassium-aggravated myotonia
      H01804 Isaacs syndrome
      H02390 Autosomal recessive neuromyotonia and axonal neuropathy
      H01780 Non-dystrophic myotonia
      H02179 Rippling muscle disease
    8C72 Congenital myopathies
      H01810 Congenital myopathy
      H02805 Sarcoplasmic body myopathy
      H00698 Nemaline myopathy
      H00702 Cap myopathy
      H00700 Centronuclear myopathy
      H00699 Central core disease
      H00703 Myosin storage myopathy
      H01291 Spheroid body myopathy
      H01310 Multi-minicore disease
      H01338 Myosclerosis
      H02678 External ophthalmoplegia with rib and vertebral anomalies
      H00701 Congenital fiber type disproportion
      H00657 Reducing body myopathy
      H01781 Autophagic vacuolar myopathy
      H02084 Native American myopathy
      H02258 Tubular aggregate myopathy
      H02320 Vacuolar myopathy with CASQ1 aggregates
      H02321 Early-onset myopathy, areflexia, respiratory distress, and dysphagia
      H02791 Myopathy with myalgia, increased serum creatine kinase, and with or without episodic rhabdomyolysis
    8C73 Mitochondrial myopathies
      H01363 NARP syndrome
      H00068 Leber hereditary optic atrophy
      H01200 Fatal infantile cardioencephalomyopathy
      H01347 MELAS syndrome
      H01356 Myoclonic Epilepsy and Ragged-Red Fiber Disease
      H01365 Leber hereditary optic neuropathy and dystonia
      H02201 Mitochondrial myopathy with lactic acidosis
      H02447 Myopathy with extrapyramidal signs
      H02448 Harel-Yoon syndrome
      H02684 Mitochondrial progressive myopathy with congenital cataract and developmental delay
      H02701 Recurrent metabolic crises with variable encephalomyopathic features
      H02704 Mitochondrial myopathy and ataxia
      H02771 Episodic mitochondrial myopathy with or without optic atrophy and reversible leukoencephalopathy
      H02866 Hereditary myopathy with lactic acidosis
      H03051 Autosomal dominant isolated mitochondrial myopathy
    8C74 Periodic paralyses or disorders of muscle membrane excitability
      H00743 Paramyotonia congenita
      H00215 Periodic paralysis
      H00746 Hypokalemic periodic paralysis
      H00745 Hyperkalemic periodic paralysis
      H00747 Thyrotoxic hypokalemic periodic paralysis
      H00748 Andersen-Tawil syndrome
    8C75 Distal myopathies
      H00566 Distal myopathy with anterior tibial onset
      H00594 Distal myopathy
      H00596 Nonaka myopathy (NM)
      H01965 Miyoshi muscular dystrophy
      H01975 Welander distal myopathy
      H01976 Tibial muscular dystrophy
      H01977 Laing distal myopathy
      H02182 Distal myopathy, Tateyama type
      H02586 Distal myopathy with rimmed vacuoles
      H02783 Myopathy with rimmed ubiquitin-positive autophagic vacuolation
    8C76 Myofibrillar myopathy
      H00595 Myofibrillar myopathies
    8C77 Ocular myopathy
    8C78 Malignant hyperthermia or hyperpyrexia
      H02646 Malignant hyperthermia
    8C7Y Other specified primary disorders of muscles
      H01129 Brody myopathy
    8C7Z Primary disorders of muscles, unspecified
  Secondary myopathies
    8C80 Drug-induced myopathy
    8C81 Autoimmune myopathy
    8C82 Myopathy in certain specified infectious or parasitic disease
    8C83 Myopathy in certain specified endocrine disease
    8C84 Secondary rhabdomyolysis
    8C8Y Other specified secondary myopathies
    8C8Z Secondary myopathies, unspecified
  8D0Y Other specified diseases of muscle
  8D0Z Diseases of muscle, unspecified
Cerebral palsy
  8D20 Spastic cerebral palsy
    H01097 Spastic quadriplegic cerebral palsy
  8D21 Dyskinetic cerebral palsy
  8D22 Ataxic cerebral palsy
  8D23 Worster-Drought syndrome
    H01837 Congenital suprabulbar paresis
  8D2Y Other specified cerebral palsy
  8D2Z Cerebral palsy, unspecified
Nutritional or toxic disorders of the nervous system
  8D40 Neurological disorders due to nutrient deficiency
  8D41 Neurological disorders due to an excess of micro or macro nutrients
  8D42 Neurological disorders due to overweight or obesity in adults or children
  8D43 Neurological disorders due to toxicity
    H01578 Subacute myelo-optico-neuropathy (SMON)
  8D44 Alcohol-related neurological disorders
  8D4Y Other specified nutritional or toxic disorders of the nervous system
  8D4Z Nutritional or toxic disorders of the nervous system, unspecified
Disorders of cerebrospinal fluid pressure or flow
  8D60 Increased intracranial pressure
  8D61 Intracranial hypotension
  8D62 Cerebrospinal fluid rhinorrhoea
  8D63 Cerebrospinal fluid otorrhoea
  8D64 Hydrocephalus
    H01676 Normal pressure hydrocephalus
  8D65 Cerebrospinal fluid fistula
  8D66 Syringomyelia or syringobulbia
    H01675 Syringomyelia
  8D67 Intracranial arachnoid cyst
  8D68 Porencephalic cyst
  8D6Y Other specified disorders of cerebrospinal fluid pressure or flow
  8D6Z Disorders of cerebrospinal fluid pressure or flow, unspecified
Disorders of autonomic nervous system
  8D80 Congenital malformations of the autonomic nervous system
  8D81 Inherited autonomic nervous system disorders
  8D82 Autoimmune disorders involving the autonomic nervous system
  8D83 Autonomic nervous system disorder due to infection
  8D84 Pure autonomic nervous system failure
  8D85 Autonomic nervous system disorder due to substances
  8D86 Autonomic nervous system hyperactivity
  8D87 Autonomic nervous system disorder due to certain specified neurodegenerative disorder
    H01614 Multiple system atrophy
    H01177 Infantile bilateral striatal necrosis
    H02802 Childhood-onset striatonigral degeneration
  8D88 Autonomic neuropathies
  8D89 Disorders of orthostatic tolerance
    H01031 Orthostatic intolerance
  8D8A Focal or segmental autonomic disorders
  8D8B Disorders affecting autonomic synaptic neurotransmission
  8D8C Autonomic dysreflexia
  8D8D Hypoglycaemia unawareness
  8D8Y Other specified disorders of autonomic nervous system
  8D8Z Disorders of autonomic nervous system, unspecified
Human prion diseases
  8E00 Sporadic Creutzfeldt-Jakob Disease
    H00061 Prion disease
  8E01 Acquired prion disease
    H00061 Prion disease
  8E02 Genetic prion diseases
    H00061 Prion disease
  8E03 Variably protease sensitive prionopathy
    H00061 Prion disease
  8E0Y Other specified human prion diseases
    H00061 Prion disease
  8E0Z Human prion diseases, unspecified
Disorders of consciousness
  8E20 Persistent vegetative state
  8E21 Permanent vegetative state
  8E22 Minimally conscious state
  8E2Y Other specified disorders of consciousness
  8E2Z Disorders of consciousness, unspecified
Certain disorders of the nervous system
  8E40 Disorders of the meninges excluding infection
    H01668 Neoplastic meningitis
  8E41 Pachymeningitis
  8E42 Superficial siderosis of the nervous system
    H01846 Superficial siderosis
  8E43 Pain disorders
    H01638 Neuropathic pain
    H00772 Paroxysmal extreme pain disorder
    H01391 Familial episodic pain syndrome
  8E44 Post anoxic brain damage
  8E45 Locked-in syndrome
  8E46 Reye syndrome
  8E47 Encephalopathy, not elsewhere classified
    H01841 Acute encephalopathy with biphasic seizures and late reduced diffusion
    H02261 PEBAT
    H02262 PEBEL
    H02831 Acute transient encephalopathy
  8E48 Encephalitis, not elsewhere classified
  8E49 Postviral fatigue syndrome
  8E4A Paraneoplastic or autoimmune disorders of the nervous system
    H01452 Pediatric autoimmune neuropsychiatric disorders associated with streptococcal infection
Postprocedural disorders of the nervous system
  8E60 Post ventricular shunting leak
  8E61 Post radiation injury of the nervous system
  8E62 Postprocedural meningitis
  8E63 Post pump encephalopathy
  8E64 Multifocal cerebral infarctions
  8E66 Intracranial hypotension due to lumbar puncture
  8E67 Cerebrospinal fluid leak due to surgery or lumbar puncture
8E7Y Other specified diseases of the nervous system
  H02473 Leukoencephalopathy, brain calcifications, and cysts
  H02476 Childhood-onset neurodegeneration with brain atrophy
  H02489 Mild encephalopathy with reversible myelin vacuolization
  H02572 Neurodegeneration, childhood-onset, stress-induced, with variable ataxia and seizures
  H02738 Childhood-onset neurodegeneration with cerebellar atrophy
  H02739 Childhood-onset neurodegeneration with ataxia, tremor, optic atrophy, and cognitive decline
  H02740 Childhood-onset neurodegeneration with hypotonia, respiratory insufficiency, and brain imaging abnormalities
  H02741 Childhood-onset neurodegeneration with cerebellar ataxia and cognitive decline
  H02989 Developmental delay with or without epilepsy
  H03110 Developmental delay with sleep apnea
8E7Z Diseases of the nervous system, unspecified

[09 Diseases of the visual system]
Disorders of the ocular adnexa or orbit
  Disorders of eyelid or peri-ocular area
    9A00 Congenital malposition of eyelids
    9A01 Infectious disorders of eyelid
      H01644 Blepharitis
    9A02 Inflammatory disorders of eyelid
      H01644 Blepharitis
    9A03 Acquired malposition of eyelid
    9A04 Acquired disorders of eyelashes
    9A05 Movement disorders of eyelid
    9A06 Certain specified disorders of eyelid
    9A0Y Other specified disorders of eyelid or peri-ocular area
    9A0Z Disorders of eyelid or peri-ocular area, unspecified
  Disorders of lacrimal apparatus
    9A10 Disorders of lacrimal gland
    9A11 Disorders of lacrimal drainage system
    9A1Y Other specified disorders of lacrimal apparatus
    9A1Z Disorders of lacrimal apparatus, unspecified
  Disorders of orbit
    9A20 Displacement of eyeball
    9A21 Orbital infection
    9A22 Orbital inflammation
    9A23 Orbital cyst
    9A24 Bony deformity of orbit
    9A25 Soft tissue deformity of orbit
    9A26 Combined bony and soft tissue deformity of orbit
    9A2Y Other specified disorders of orbit
    9A2Z Disorders of orbit, unspecified
  9A4Y Other specified disorders of the ocular adnexa or orbit
  9A4Z Disorders of the ocular adnexa or orbit, unspecified
Disorders of the eyeball anterior segment
  Disorders of conjunctiva
    9A60 Conjunctivitis
      H01366 Bacterial conjunctivitis
    9A61 Certain specified disorders of conjunctiva
    9A62 Mucous membrane pemphigoid with ocular involvement
    9A6Y Other specified disorders of conjunctiva
    9A6Z Disorders of conjunctiva, unspecified
  Disorders of the cornea
    9A70 Hereditary corneal dystrophies
      H00960 Fuchs corneal dystrophy
      H00963 Congenital hereditary endothelial dystrophy
      H00726 Meesmann corneal dystrophy
      H00951 Reis-Bucklers corneal dystrophy
      H00952 Thiel-Behnke dystrophies
      H00953 Gelatinous drop-like corneal dystrophy
      H00954 Macular corneal dystrophy
      H00955 Granular corneal dystrophies
      H00956 Lattice corneal dystrophies
      H00957 Corneal fleck dystrophy
      H00958 Congenital stromal corneal dystrophy
      H00959 Schnyder corneal dystrophy
      H01221 Epithelial basement membrane corneal dystrophy
      H02822 Lisch epithelial corneal dystrophy
      H02867 Epithelial recurrent erosion dystrophy
      H02977 Punctiform and polychromatic pre-Descemet corneal dystrophy
    9A71 Infectious keratitis
    9A72 Traumatic keratitis
    9A73 Exposure keratitis
    9A74 Neurotrophic keratitis
    9A75 Autoimmune keratitis
    9A76 Corneal ulcer
    9A77 Corneal scars or opacities
    9A78 Certain specified disorders of cornea
      H00789 Keratoconus
      H02426 EDICT syndrome
    9A79 Keratoconjunctivitis sicca
      H01641 Dry eye disease
    9A7A Corneal abscess
    9A7B Sclerosing keratitis
    9A7Y Other specified disorders of the cornea
      H01273 Autosomal dominant keratitis
      H02923 Keratoendotheliitis fugax hereditaria
    9A7Z Disorders of the cornea, unspecified
  Disorders of the anterior chamber
    9A80 Hyphaema
    9A81 Parasites in the anterior chamber of the eye
    9A82 Cyst in the anterior chamber of the eye
    9A83 Flat anterior chamber hypotony of eye
    9A8Y Other specified disorders of the anterior chamber
    9A8Z Disorders of the anterior chamber, unspecified
  Disorders of the anterior uvea
    9A90 Degeneration of iris or ciliary body
    9A91 Cyst of iris or ciliary body
    9A92 Persistent pupillary membranes
    9A93 Adhesions or disruptions of iris or ciliary body
    9A94 Certain specified disorders of iris or ciliary body
    9A96 Anterior uveitis
    9A9Y Other specified disorders of the anterior uvea
    9A9Z Disorders of the anterior uvea, unspecified
  Functional disorders of the pupil
    9B00 Disorders of the afferent pupillary system
    9B01 Disorders of the efferent pupillary system
    9B02 Light-near dissociations
    9B0Y Other specified functional disorders of the pupil
    9B0Z Functional disorders of the pupil, unspecified
  Disorders of lens
    9B10 Cataract
      H01202 Cataract
      H02204 Hereditary hyperferritinaemia-cataract syndrome
    9B11 Certain specified disorders of lens
    9B1Z Disorders of lens, unspecified
  9B3Y Other specified disorders of the eyeball anterior segment
  9B3Z Disorders of the eyeball anterior segment, unspecified
Disorders of the eyeball posterior segment
  Disorders of sclera
    9B50 Episcleritis
    9B51 Scleritis
    9B52 Scleral staphyloma
    9B5Y Other specified disorders of sclera
    9B5Z Disorders of sclera, unspecified
  Disorders of the choroid
    9B60 Choroidal degeneration
    9B61 Choroidal dystrophy
      H00732 Sorsby fundus dystrophy
      H01116 Choroideremia
      H01768 Central areolar choroidal dystrophy
      H01880 Autosomal recessive microcephaly and chorioretinopathy
      H02107 Bietti crystalline corneoretinal dystrophy
    9B62 Chorioretinal scars
    9B63 Choroidal haemorrhage or rupture
    9B64 Choroidal detachment
    9B65 Posterior uveitis
    9B66 Intermediate uveitis
    9B6Y Other specified disorders of the choroid
    9B6Z Disorders of the choroid, unspecified
  Disorders of the retina
    9B70 Inherited retinal dystrophies
      H00481 Cone-rod dystrophy and cone dystrophy
      H00527 Retinitis pigmentosa
      H00814 Vitelliform macular dystrophy
      H00819 Stargardt disease
      H00825 Familial flecked retina syndrome
      H00837 Leber congenital amaurosis
      H00971 Achromatopsia
      H00974 Blue cone monochromacy
      H01009 Newfoundland rod-cone dystrophy
      H01130 Late-onset retinal degeneration
      H01770 Macular dystrophy
      H01890 Pattern dystrophies of the retinal pigment epithelium
      H02075 Enhanced S-cone syndrome
